i antigen and I antigen biosynthesis (MetaCyc pathway; reactions matched in BKMS-react)

- N-acetyllactosaminide beta-1,3-N-acetylglucosaminyltransferase (EC 2.4.1.149) [Homo sapiens B3GNT2, B3GNT3, B3GNT4, B3GNT8; Mus musculus B3GNT2, B3gnt3, B3gnt4, B3gnt8]: UDP-N-acetyl-alpha-D-glucosamine + beta-D-galactosyl-(1->4)-N-acetyl-beta-D-glucosaminyl-R = UDP + N-acetyl-beta-D-glucosaminyl-(1->3)-beta-D-galactosyl-(1->4)-N-acetyl-beta-D-glucosaminyl-R
   note: natural substrates, generic, protein
   ids: KEGG R02789; MetaCyc 2.4.1.149-RXN; BRENDA BR47553,BS355406
- N-acetyllactosaminide beta-1,6-N-acetylglucosaminyltransferase (EC 2.4.1.150) [Homo sapiens GCNT2, GCNT3; Mus musculus Gcnt2, Gcnt3]: UDP-N-acetyl-alpha-D-glucosamine + i antigen = beta-D-Gal-(1rarr4)-beta-D-GlcNAc-(1rarr3)-[beta-D-GlcNAc-(1rarr6)]-beta-D-Gal-(1rarr4)-beta-D-GlcNAc-R + UDP + H+
   note: natural substrates, generic, protein
   ids: MetaCyc 2.4.1.150-RXN
- GlcNAc-beta-1,3-Gal beta-1,6-N-acetylglucosaminyltransferase (distally acting) (EC 2.4.1.386): UDP-N-acetyl-alpha-D-glucosamine + N-acetyl-beta-D-glucosaminyl-(1,3)-beta-D-galactosyl-(1,4)-N-acetyl-beta-D-glucosaminyl-R = beta-D-GlcNAc-(1rarr3)-[beta-D-GlcNAc-(1rarr6)]-beta-D-Gal-(1rarr4)-beta-D-GlcNAc-R + UDP + H+
   note: natural substrates, generic
   ids: MetaCyc RXN-22624
- beta-N-acetylglucosaminylglycopeptide beta-1,4-galactosyltransferase (EC 2.4.1.38) [Homo sapiens B4GALT1, B4GALT2, B4GALT3; Mus musculus B4galt1, B4galt2, B4galt3]; N-acetyllactosamine synthase (EC 2.4.1.90) [Homo sapiens B4GALT1, B4GALT2, B4GALT3, B4GALT4; Mus musculus B4galt1, B4galt2, B4galt3, B4galt4]: UDP-alpha-D-galactose + N-acetyl-beta-D-glucosaminylglycopeptide = UDP + beta-D-galactosyl-(1->4)-N-acetyl-beta-D-glucosaminylglycopeptide
   note: natural substrates, generic, protein
   ids: KEGG R04495; MetaCyc 2.4.1.38-RXN; BRENDA BR47655
- beta-N-acetylglucosaminylglycopeptide beta-1,4-galactosyltransferase (EC 2.4.1.38) [Homo sapiens B4GALT1, B4GALT2, B4GALT3; Mus musculus B4galt1, B4galt2, B4galt3]: UDP-alpha-D-galactose + N-acetyl-beta-D-glucosaminyl-(1,3)-beta-D-galactosyl-(1,4)-N-acetyl-beta-D-glucosaminyl-R = i antigen + H+ + UDP
   note: natural substrates, generic, protein
   ids: MetaCyc RXN-15276
- beta-N-acetylglucosaminylglycopeptide beta-1,4-galactosyltransferase (EC 2.4.1.38) [Homo sapiens B4GALT1, B4GALT2, B4GALT3; Mus musculus B4galt1, B4galt2, B4galt3]: UDP-alpha-D-galactose + beta-D-Gal-(1rarr4)-beta-D-GlcNAc-(1rarr3)-[beta-D-GlcNAc-(1rarr6)]-beta-D-Gal-(1rarr4)-beta-D-GlcNAc-R = I antigen + H+ + UDP
   note: natural substrates, generic, protein
   ids: MetaCyc RXN-15278
Gene names in square brackets are Swiss-Prot proteins with that EC number.